two-component sensor PilS protein kinase (pilS, PA4546)

Organism: Pseudomonas aeruginosa PAO1
Location: Cytoplasmic Membrane
General function: regulation of cell projection assembly, phosphorylation, signal transduction
Specific function: phosphorelay sensor kinase activity, transferase activity, transferring phosphorus-containing groups, signal transducer activity